EC 2.7.1.105: 6-phosphofructo-2-kinase (BRENDA) (part 7 of 11)
Reaction: ATP + beta-D-fructose 6-phosphate = ADP + beta-D-fructose 2,6-bisphosphate

Expression:
- ERN1 loss of function and hypoxic conditions do not affect PFKFB1 mRNA levels; Homo sapiens [Minchenko 2013]
- ectopic expression of wild type PFKFB3 increases phosphorylation of the cell cycle inhibitor p27, a member of the Kip/Cip family of proteins and a universal inhibitor of cyclin-dependent kinases and the cell cycle, at threonine 187 and decreases total p27 protein levels; Homo sapiens [Yalcin 2009]
- hypoxic conditions do not affect PFKFB2 mRNA levels; Homo sapiens [Minchenko 2013]
- down-regulated (in cells with ERN1 loss of function decreases PFKFB2 mRNA); Homo sapiens [Minchenko 2013]
- down-regulated (p53 downregulates PFKFB4 expression by binding to its promoter and mediating transcriptional repression via histone deacetylases); Homo sapiens [Ros 2017]
- up-regulated (PFKFB3 is the major 6-phosphofructo-2-kinase isozymes overexpressed in human cancers); Homo sapiens [Yi 2019]
- up-regulated (PFKFB4 is the major 6-phosphofructo-2-kinase isozymes overexpressed in human cancers); Homo sapiens [Yi 2019]
- up-regulated (bifunctional 6-phosphofructo-2-kinase/fructose-2,6-biphosphatase 4 mRNA expression is greater in metastatic prostate cancer compared with primary tumors); Homo sapiens [Ros 2012]
- up-regulated (blocking the function of ERN1 enzyme, the key endoplasmic reticulum stress sensor, leads to an increase in the expression levels of PFKFB1, PFKFB2, PFKFB3 and PFKFB4 mRNA, being more significant for PFKFB4 and PFKFB2); Homo sapiens [Minchenko 2013]
- up-regulated (blocking the function of ERN1 enzyme, the key endoplasmic reticulum stress sensor, leads to an increase in the expression levels of PFKFB1, PFKFB2, PFKFB3 and PFKFB4 mRNA, being more significant for PFKFB4 and PFKFB2. Hypoxic conditions leads to an increase of the expression level of PFKFB3 and PFKFB4 mRNA both in control glioma cells and cells with ERN1 loss of function, being more significant for PFKFB4. The blockade of ERN1 signaling enzyme function decreases the effect of hypoxia on the expression level of both PFKFB3 and PFKFB4 mRN); Homo sapiens [Minchenko 2013]
- up-regulated (enzyme expression in esophageal squamous cell carcinoma cell is significantly higher than in adjacent non-tumor tissues); Homo sapiens [Bao 2020]
- up-regulated (isozyme PFKFB3 variant I-PFK2 is inducible); Homo sapiens [Ros 2013]
- up-regulated (isozyme PFKFB4 is induced by hypoxia); Homo sapiens [Chesney 2014]
- up-regulated (maximum expression of Pfkfb3 in cells before puberty, maximum expression of Pfkfb4 in adult cells); Rattus norvegicus [Gomez 2009]
- up-regulated (re-feeding increases plasma levels of glucose and insulin and stimulates PFKFB3 expression. Glucose and insulin stimulate PFKFB3 expression, increase glycolysis, and decrease AMPK phosphorylation in clonal hypothalamic neurons); Mus musculus [Li 2013]
- up-regulated (the PFK2 expression is increased about 2fold in 0.5 mM ammonia treated brain slices); Mus musculus [Mehrotra 2013]
- up-regulated (upon re-feeding, isoform PFKFB3 mRNA levels are increased by 10fold in mouse hypothalami); Mus musculus [Li 2012]

Localisation:
- acrosome (tPFK-2); Rattus norvegicus [Gomez 2009]
- cytoplasm; Homo sapiens [Yalcin 2009, Yan 2017]
- cytoplasm (the glucokinase-PFK2/FBPase2 complex predominately localizes to the cytoplasmic compartment, peripheral location of the glucokinase-PFK2/FBPase2 interaction close to the plasma membrane); Rattus norvegicus [Cullen 2014]
- cytosol; Rattus norvegicus, Trypanosoma brucei [Van Schaftingen 1981a, El-Maghrabi 1981, Van Schaftingen 1981b, Chevalier 2005]
- flagellum (tPFK-2); Rattus norvegicus [Gomez 2009]
- nucleus; Homo sapiens [Yalcin 2014, Yan 2017]
- nucleus (PFKFB3); Homo sapiens [Yi 2019]
- nucleus (PFKFB3 splice variant 5, the carboxyl terminus is required for this localization); Homo sapiens [Yalcin 2009]

Source tissue:
- PFKFB3 is overexpressed in human cancers; Homo sapiens [Yalcin 2014]
- PFKFB4 expression is induced in breast, colon, lung, gastric and pancreatic cancer cell lines; Homo sapiens [Ros 2013]
- POROS-HQ column chromatography followed by Western blot analysis of extracts from various rat tissues show that proteins of placenta-type isozyme are expressed in placenta, brain, testis, liver, spleen, heart and lung, but not in kidney and skeletal muscle; Rattus norvegicus [Sakakibara 1999]
- Pfkfb enzymes are overexpressed in different cancer cell lines, like melanoma, prostate, pancreatic and gastric cancer cells and mammary gland malignant cells; Xenopus laevis [Pegoraro 2013]
- enzyme PFKFB3 is highly expressed and activated in human cancer cells; Homo sapiens [Klarer 2014]
- isozyme PFKFB3 variants are ubiquitously expressed, the variant I-PFK2 is inducible; Homo sapiens [Ros 2013]
- isozyme PFKFB4 tissue expression analysis, overview; Homo sapiens [Chesney 2014]
- tissue distribution, in extrahepatic tissue only 10% or less of activity in liver; Rattus norvegicus [El-Maghrabi 1986]
- 5637 cell; Homo sapiens [Lea 2016]
- A-2780 cell; Homo sapiens [Yang 2019]
- A-549 cell; Homo sapiens [Chesney 2014]
- A-549 cell (PFKFB4 is overexpressed in human cancers); Homo sapiens [Chesney 2014]
- ACHN cell; Homo sapiens [Yan 2017]
- acute myeloid leukemia cell; Homo sapiens [Yi 2019]
- adipose tissue (equal amounts of isozyme L and M); Rattus norvegicus [Bruni 1999]
- astrocytoma cell; Homo sapiens [Yi 2019]
- astrocytoma cell (40 human astrocytic gliomas and 20 non-neoplastic brain tissue specimens, different malignity grades, expression analysis in); Homo sapiens [Kessler 2008]
- astrocytoma cell (low and high malignancy grades according to histological criteria, expression analysis in); Homo sapiens [Kessler 2008]
- brain; Homo sapiens, Mus musculus [Manes 2005, Li 2013]
- brain (brain-specific PFK2 isozyme); Mus musculus [Mehrotra 2013]
- brain (cortex); Bos taurus [Ventura 1992]
- brain (isozyme U-PFK2); Homo sapiens [Ros 2013]
- brain (under hypoxia, expression analysis of alternative splice variants in); Mus musculus [Mykhalchenko 2008]
- breast cancer cell; Homo sapiens [Ros 2013, Yang 2019, Yi 2019]
- bronchial epithelial cell (ras-transformed); Homo sapiens [Telang 2006]
- BT-20 cell; Homo sapiens [Yang 2019]
- BxPC-3 cell; Homo sapiens [Clem 2013]
- Caco-2 cell; Homo sapiens [Lea 2016]
- cardiomyocyte (primary); Rattus norvegicus [Novellasdemunt 2013]
- cell culture; Rattus norvegicus [Payne 2005]
- colon; Homo sapiens [Chesney 2014]
- colon adenocarcinoma cell; Homo sapiens [Klarer 2014, Clem 2013]
- colon cancer cell; Homo sapiens [Ros 2013]
- colonic cancer cell; Homo sapiens [Yi 2019]
- CT26 cell; Homo sapiens [Clem 2013]
- DU-145 cell (PFKFB4 is overexpressed in human cancers); Homo sapiens [Chesney 2014]
- embryo (expression pattern of isozyme encoding pfk1, pfkfb1, pfkfb2, pfkfb3, and pfkfb4 genes in Xenopus laevis embryos. Gene pfkfb transcripts expression is overlapping at blastula and gastrula stages and from neurulation to tadpole stages, they display tissue-specific, complementary and dynamic developmental expression patterns. At the tailbud stage, Pfkfb2 is not detected above background. At tadpole stage 26, pfkfb2 was expressed in the ectoderm, the neural tube and the pronephros, with a low expression in the lateral somite, and at tadpole stage 40, pfkfb2 is expressed in head mesenchyme, neural tube, pronephros and at low levels in the somites); Xenopus laevis [Pegoraro 2013]
- embryo (expression pattern of isozyme encoding pfk1, pfkfb1, pfkfb2, pfkfb3, and pfkfb4 genes in Xenopus laevis embryos. Gene pfkfb transcripts expression is overlapping at blastula and gastrula stages and from neurulation to tadpole stages, they display tissue-specific, complementary and dynamic developmental expression patterns. At the tailbud stage, pfkfb1 is mainly expressed in the somites and in the head. At tadpole stage 26, pfkfb1 is expressed in the somites, in the spinal cord, in the notochord and in the head, and at tadpole stage 40, pfkfb1 is expressed in head mesenchyme, the somites, the spinal cord, the pronephros and the dorsal fin); Xenopus laevis [Pegoraro 2013]
- embryo (expression pattern of isozyme encoding pfk1, pfkfb1, pfkfb2, pfkfb3, and pfkfb4 genes in Xenopus laevis embryos. Gene pfkfb transcripts expression is overlapping at blastula and gastrula stages and from neurulation to tadpole stages, they display tissue-specific, complementary and dynamic developmental expression patterns. At the tailbud stage, pfkfb4 is expressed in the cement gland, in the spinal cord, in the somites and in the ventral blood island. At tadpole stage 26, pfkfb4 is detected in the somites and in the cement gland, and at tadpole stage 40, Pfkfb4 is expressed in the somites, the spinal cord, the notochord, the dorsal fin and the head of the embryo); Xenopus laevis [Pegoraro 2013]
- embryo (expression pattern of isozyme encoding pfk1, pfkfb1, pfkfb2, pfkfb3, and pfkfb4 genes in Xenopus laevis embryos.Gene pfkfb transcripts expression is overlapping at blastula and gastrula stages and from neurulation to tadpole stages, they display tissue-specific, complementary and dynamic developmental expression patterns. At the tailbud stage, pfkfb3 is mainly found in the spinal cord and at lower level in the notochord and in the somites. At tadpole stage 26, pfkfb3 is found in the somites and at lower levels in the spinal cord and in the notochord, and at tadpole stage 40, Pfkfb3 is expressed in the spinal cord, the notochord and the dorsal fin, and at a low level in the somites); Xenopus laevis [Pegoraro 2013]
- endosperm; Ricinus communis [Larondelle 1986]
- esophageal squamous cell carcinoma cell; Homo sapiens [Bao 2020]
- fetus (isozyme variant F-PFK2); Homo sapiens [Ros 2013]
- flower (expression less detectable in); Oryza sativa [Park 2007]
- gastric cancer cell; Homo sapiens [Ros 2013, Yi 2019]
- glioblastoma cell; Homo sapiens [Clem 2013, Yi 2019]
- glioblastoma multiforme cell (expression analysis in); Homo sapiens [Kessler 2008]
- glioma cell; Homo sapiens [Minchenko 2013, Yi 2019]
- H-460 cell; Homo sapiens [Chesney 2014]
- H-522 cell; Homo sapiens [Clem 2013]
- HCT-116 cell; Homo sapiens [Yalcin 2009, Chesney 2014, Klarer 2014, Lea 2016, Ros 2017]
- HCT-116 cell (PFKFB3 is overexpressed in human cancers); Homo sapiens [Yalcin 2014]
- HCT-116 cell (PFKFB4 is overexpressed in human cancers); Homo sapiens [Chesney 2014]
- heart; Rattus norvegicus, Bos taurus, Homo sapiens [El-Maghrabi 1986, Sakurai 1996, Rider 1985, Sakata 1990, Rider 1992, Kitamura 1988, Rider 1987a, Rider 1987b, Tominaga 1997, Bertrand 1999, Mouton 2007, Langer 2019]
- heart (2 isozymes: result of alternative splitting of the same primary transcript); Bos taurus [Rider 1992]
- heart (heart PFK-2 isozyme); Mus musculus [Wang 2013]
- heart (heart isozyme PFKFB2); Homo sapiens, Rattus norvegicus [Novellasdemunt 2013]
- heart (long isozyme variants H1-PFK2, H2-PFK2, and H4-PFK2, and short isozyme variant H3-PFK2); Homo sapiens [Ros 2013]
- heart (transgenic mice, expressed in); Mus musculus [Wang 2008]
- heart (two isozymic forms); Bos taurus [Sakata 1991, Rider 1987a]
- HEK-293T cell; Homo sapiens [Mouton 2007]
- HeLa cell; Homo sapiens [Yalcin 2009, Novellasdemunt 2013, Yalcin 2014, Yan 2017, Yi 2019]
- HeLa cell (PFKFB3 is overexpressed in human cancers); Homo sapiens [Yalcin 2014]
- hepatocyte; Rattus norvegicus [Van Schaftingen 1981a, Van Schaftingen 1981b, Cullen 2014]
- hepatocyte (coordinate roles for glucokinase and PFK2 in the elevated hepatic glycolysis in fa/fa rats); Rattus norvegicus [Payne 2007]
- hepatocyte (primary culture); Rattus norvegicus [Payne 2005]
- hepatocyte (primary culture, treated and untreated with adenoviral vector to overexpress wild-type PFK-2 and mutant PKF2-M lacking Ser-32 phosphorylation site); Rattus norvegicus [Mukhtar 2008]
- hepatoma cell; Homo sapiens [Yi 2019]
- hepatoma cell (resembles muscle enzyme); Rattus norvegicus [Loiseau 1987]
- HEY-A8 cell; Homo sapiens [Yang 2019]
- HT-1197 cell; Homo sapiens [Lea 2016]
- HT-1376 cell; Homo sapiens [Lea 2016]
- HT-29 cell; Homo sapiens [Lea 2016]
- HUVEC cell; Homo sapiens [Emini Veseli 2020]
- hypothalamus; Mus musculus [Li 2013]
- hypothalamus (expressed at high abundance in both hypothalami and clonal hypothalamic neurons. In response to re-feeding, isoform PFKFB3 mRNA levels are increased by 10fold in mouse hypothalami); Mus musculus [Li 2012]
- interstitial cell (uPFK-2); Rattus norvegicus [Gomez 2009]
- JURKAT cell; Homo sapiens [Clem 2013]
- JURKAT cell (engineered to overexpress PFKFB3, inhibitor studies on recombinant PFKFB3 activity in); Homo sapiens [Clem 2008]
- kidney; Rattus norvegicus [El-Maghrabi 1986]
- Kupffer cell (placenta-type isozyme is expressed in Kupffer cells of the liver); Rattus norvegicus [Sakakibara 1999]
- leaf; Spinacia oleracea, Solanum tuberosum [Walker 1987a, Draborg 1999, Laloux 1985, Larondelle 1986, Walker 1987b, Markham 2002]
- leaf (mRNA expressed in, metabolite analysis in); Oryza sativa [Park 2007]
- leaf (mRNA primarily expressed in, metabolite analysis in); Oryza sativa [Park 2007]
- leukemia cell; Homo sapiens [Clem 2013]
- leukemia cell (PFKFB3 is constitutively expressed); Homo sapiens [Chesney 2006]
- leukemia cell (constitutively expressed in); Homo sapiens [Clem 2008]
- leukocyte; Homo sapiens [Chesney 2014]
- Lewis lung carcinoma cell; Homo sapiens [Yalcin 2014, Clem 2013]
- liver; Rattus norvegicus, Bos taurus, Canis lupus familiaris, Gallus gallus, Homo sapiens, Mus musculus [Loiseau 1987, El-Maghrabi 1986, Van Schaftingen 1986, Sakurai 1996, Van Schaftingen 1981a, El-Maghrabi 1981, El-Maghrabi 1982, Kretschmer 1984, Sakakibara 1984, Pilkis 1984, Kitajima 1984, Laloux 1985, Sakakibara 1985, Kountz 1986, Lively 1988, Martín-Sanz 1992, Kitamura 1989, Pilkis 1985, Rider 1985, Kountz 1985, Rider 1992, Lange 1993, Rider 1987a, Li 1993, Rider 1987b]
- liver; further papers [Kurland 2000, Tominaga 1997, Lee 2003, Harada 1997, Zhu 2001, Payne 2005, Langer 2012, Yi 2019]
- liver (binding of glucokinase to 6-phosphofructo-2-kinase/fructose-2,6-bisphosphatase promotes a coordinated upregulation of glucose phosphorylation and glycolysis in the liver. The interaction may also serve as a metabolic signal transduction pathway for the glucose sensor, glucokinase, in the liver); Rattus norvegicus [Smith 2007]
- liver (isozyme variant L-PFK2); Homo sapiens [Ros 2013]
- liver (liver isozyme); Rattus norvegicus [Cullen 2014]
- liver (sterol regulatory element binding protein-1a binds to a sterol regulatory element box and transcriptionally activates Sparus aurata liver PFKFB1); Sparus aurata [Meton 2006]
- liver (transgenic line of Mus musculus); Homo sapiens [Duran 2008]
- LLC cell (PFKFB3 is overexpressed in human cancers); Homo sapiens [Yalcin 2014]
- LNCaP cell; Homo sapiens [Chesney 2014]
- LNCaP cell (PFKFB4 is overexpressed in human cancers); Homo sapiens [Chesney 2014]
- lung; Rattus norvegicus, Homo sapiens [El-Maghrabi 1986, Chesney 2014]
- lung (under hypoxia, expression analysis of alternative splice variants in); Mus musculus [Mykhalchenko 2008]
- lung adenocarcinoma cell; Homo sapiens [Clem 2013]
- lung adenocarcinoma cell (overexpression of isozyme PFKFB4. PFKFB4 expression correlates with hypoxia in human lung adenocarcinoma xenografts); Homo sapiens [Chesney 2014]
- lung cancer cell; Homo sapiens [Ros 2013, Lypova 2019]
- lung fibroblast (ras-transformed); Mus musculus [Telang 2006]
- mantle tissue; Mytilus galloprovincialis [Vásquez-Illanes 1992, Vásquez-Illanes 1991]
- MCF-7 cell; Homo sapiens [Novellasdemunt 2013, Chesney 2014, Yang 2019]
- MCF-7 cell (PFKFB4 is overexpressed in human cancers); Homo sapiens [Chesney 2014]
- MDA-MB-231 cell; Homo sapiens [Yalcin 2009, Yang 2019]

References:
[Walker 1987a] Walker, G.H.; Huber, S.C. ATP-dependent activation of a new form of spinach leaf 6-phosphofructo-2-kinase/fructose 2,6-bisphosphatase (1987), Arch. Biochem. Biophys., 258, 58-64.
[Loiseau 1987] Loiseau, A.M.; Rider, M.H.; Hue, L. Purification and properties of 6-phosphofructo-2-kinase and fructose-2,6-bisphosphatase from rat hepatoma cells (1987), Biochem. Soc. Trans., 15, 384-385.
[El-Maghrabi 1986] El-Maghrabi, M.R.; Correia, J.J.; Heil, P.J.; Pate, T.M.; Cobb, C.E.; Pilkis, S.J. Tissue distribution, immunoreactivity, and physical properties of 6-phosphofructo-2-kinase/fructose-2,6-bisphosphatase (1986), Proc. Natl. Acad. Sci. USA, 83, 5005-5009.
[Van Schaftingen 1986] Van Schaftingen, E.; Hers, H.G. Purification and properties of phosphofructokinase 2/fructose 2,6-bisphosphatase from chicken liver and from pigeon muscle (1986), Eur. J. Biochem., 159, 359-365.
[Draborg 1999] Draborg, H.; Villadsen, D.; Nielsen, T.H. Cloning, characterization and expression of a bifunctional fructose-6-phosphate, 2-kinase/fructose-2,6-bisphosphatase from potato (1999), Plant Mol. Biol., 39, 709-720.
[Sakurai 1996] Sakurai, T.; Johnson, J.H.; Uyeda, K. Islet fructose 6-phosphate, 2-kinase: fructose 2,6-bisphosphatase: isozymic form, expression, and characterization (1996), Biochem. Biophys. Res. Commun., 218, 159-163.
[Sakata 1991] Sakata, J.; Uyeda, K. Characterization of two isozymic forms of heart fructose 6-phosphate, 2-kinase:fructose 2,6-bisphosphatase (1991), Biochem. Biophys. Res. Commun., 180, 470-474.
[Van Schaftingen 1981a] Van Schaftingen, E.; Hers, H.G. Phosphofructokinase 2: the enzyme that forms fructose 2,6-bisphosphate from fructose 6-phosphate and ATP (1981), Biochem. Biophys. Res. Commun., 101, 1078-1084.
[El-Maghrabi 1981] El-Maghrabi, M.R.; Claus, T.H.; Pilkis, J.; Pilkis, S.J. Partial purification of a rat liver enzyme that catalyzes the formation of fructose 2,6-bisphosphate (1981), Biochem. Biophys. Res. Commun., 101, 1071-1077.
[El-Maghrabi 1982] El-Maghrabi, M.R.; Fox, E.; Pilkis, J.; Pilkis, S.J. Cyclic AMP-dependent phosphorylation of rat liver 6-phosphofructo 2-kinase, fructose 2,6-bisphosphatase (1982), Biochem. Biophys. Res. Commun., 106, 794-802.
[Kretschmer 1984] Kretschmer, M.; Hofmann, E. Inhibition of rat liver phosphofructokinase-2 by phosphoenolpyruvate and ADP (1984), Biochem. Biophys. Res. Commun., 124, 793-796.
[Sakakibara 1984] Sakakibara, R.; Kitajima, S.; Uyeda, K. Differences in kinetic properties of phospho and dephospho forms of fructose-6-phosphate, 2-kinase and fructose 2,6-bisphosphatase (1984), J. Biol. Chem., 259, 41-46.
[Pilkis 1984] Pilkis, S.J.; Regen, D.M.; Stewart, H.B.; Pilkis, J.; Pate, T.M.; El-Maghrabi, M.R. Evidence for two catalytic sites on 6-phosphofructo-2-kinase/fructose 2,6-bisphosphatase. Dynamics of substrate exchange and phosphoryl enzyme formation (1984), J. Biol. Chem., 259, 949-958.
[Kitajima 1984] Kitajima, S.; Sakakibara, R.; Uyeda, K. Kinetic studies of fructose 6-phosphate,2-kinase and fructose 2,6-bisphosphatase (1984), J. Biol. Chem., 259, 6896-6903.
[Laloux 1985] Laloux, M.; Van Schaftingen, E.; Francois, J.; Hers, H.G. Phosphate dependency of phosphofructokinase 2 (1985), Eur. J. Biochem., 148, 155-159.
[Sakakibara 1985] Sakakibara, R.; Tanaka, T.; Uyeda, K.; Richards, E.G.; Thomas, H. Studies of the structure of fructose-6-phosphate 2-kinase:fructose-2,6-bisphosphatase (1985), Biochemistry, 24, 6818-6824.
[Kountz 1986] Kountz, P.D.; McCain, R.W.; El-Maghrabi, M.R.; Pilkis, S.J. Hepatic 6-phosphofructo-2-kinase/fructose-2,6-biphosphatase: phosphate dependence and effects of other oxyanions (1986), Arch. Biochem. Biophys., 251, 110-113.
[Lively 1988] Lively, M.O.; El-Maghrabi, M.R.; Pilkis, J.; D'Angelo, G.; Colosia, A.D.; Ciavola, J.A.; Fraser, B.A.; Pilkis, S.J. Complete amino acid sequence of rat liver 6-phosphofructo-2-kinase/fructose-2,6-bisphosphatase (1988), J. Biol. Chem., 263, 839-849.
[Martín-Sanz 1992] Martín-Sanz, P.; Cascales, M.; Boscá, L. Characterization of 6-phosphofructo-2-kinase from foetal-rat liver (1992), Biochem. J., 281, 457-463.
[Van Schaftingen 1981b] Van Schaftingen, E.; Davies, D.R.; Hers, H.G. Inactivation of phosphofructokinase 2 by cyclic AMP - dependent protein kinase (1981), Biochem. Biophys. Res. Commun., 103, 362-368.
[Kitamura 1989] Kitamura, K.; Uyeda, K.; Kangawa, K.; Matsuo, H. Purification and characterization of rat skeletal muscle fructose-6-phosphate,2-kinase:fructose-2,6-bisphosphatase (1989), J. Biol. Chem., 264, 9799-9806.
[Pilkis 1985] Pilkis, S.J.; Pilkis, J.; El-Maghrabi, M.R.; Claus, T.H. The sugar phosphate specificity of rat hepatic 6-phosphofructo-2-kinase/fructose-2,6-bisphosphatase (1985), J. Biol. Chem., 260, 7551-7556.
[Rider 1985] Rider, M.H.; Foret, D.; Hue, L. Comparison of purified bovine heart and rat liver 6-phosphofructo-2-kinase. Evidence for distinct isoenzymes (1985), Biochem. J., 231, 193-196.
[Sakata 1990] Sakata, J.; Uyeda, K. Bovine heart fructose-6-phosphate 2-kinase/fructose-2,6-bisphosphatase: complete amino acid sequence and localization of phosphorylation sites (1990), Proc. Natl. Acad. Sci. USA, 87, 4951-4955.
[Kountz 1985] Kountz, P.D.; El-Maghrabi, M.R.; Pilkis, S.J. Isolation and characterization of 6-phosphofructo-2-kinase/fructose-2,6-bisphosphatase from bovine liver (1985), Arch. Biochem. Biophys., 238, 531-543.
[Rider 1992] Rider, M.H.; Vandamme, J.; Lebeau, E.; Vertommen, D.; Vidal, H.; Rousseau, G.G.; Vanderkerkhove, J.; Hue, L. The two forms of bovine heart 6-phosphofructo-2-kinase/fructose-2,6-bisphosphatase result from alternative splicing (1992), Biochem. J., 285, 405-411.
[Kitamura 1988] Kitamura, K.; Uyeda, K. Purification and characterization of myocardial fructose-6-phosphate,2-kinase and fructose-2,6-bisphosphatase [published erratum appears in J Biol Chem 1989 Jan 25;264(3):1901] (1988), J. Biol. Chem., 263, 9027-9033.
[Ventura 1992] Ventura, F.; Rosa, J.L.; Ambrosio, S.; Pilkis, S.J.; Bartrons, R. Bovine brain 6-phosphofructo-2-kinase/fructose-2,6-bisphosphatase. Evidence for a neural-specific isozyme (1992), J. Biol. Chem., 267, 17939-17943.
[Lange 1993] Lange, A.J.; Li, L.; Vargas, A.M.; Pilkis, S.J. Expression of human liver 6-phosphofructo-2-kinase/fructose-2,6-bisphosphatase in Escherichia coli. Role of N-2 proline in degradation of the protein (1993), J. Biol. Chem., 268, 8078-8084.
[Rider 1987a] Rider, M.H. Regulation of fructose-2,6-bisphosphate synthesis and breakdown in heart and skeletal muscle (1987), Biochem. Soc. Trans., 15, 988-991.
[Li 1993] Li, L.; Lange, A.J.; Pilkis, S.J. Isolation of a cDNA for chicken liver 6-phosphofructo-2-kinase/fructose-2,6-bisphosphatase [published erratum appears in Biochem Biophys Res Commun 1999 Jun 16;259(3):711] (1993), Biochem. Biophys. Res. Commun., 190, 397-405.
[Vásquez-Illanes 1992] Vásquez-Illanes, M.D.; Barcia, R.I.; Ibarguren, I.; Villamarin, J.; Ramos-Martinez, J.I. Regulation of fructose-2,6-bisphosphate content in mantle tissue of the sea mussel Mytilus galloprovincialis. I. purification and properties of 6-phosphofructo-2-kinase (1992), Mar. Biol., 112, 277-281.
[Vásquez-Illanes 1991] Vásquez-Illanes, M.D.; Ramos-Martinez, J.I. Phosphorylation-activated 6-phosphofructo-2-kinase from mantle tissue of marine mussels (1991), FEBS Lett., 295, 176-178.
[Larondelle 1986] Larondelle, Y.; Mertens, E.; Van Schaftingen, E.; Hers, H.G. Purification and properties of spinach leaf phosphofructokinase 2/fructose 2,6-bisphosphatase [published erratum appears in Eur J Biochem 1987 Feb 2;162(3):699] (1986), Eur. J. Biochem., 161, 351-357.
[Walker 1987b] Walker, G.H.; Huber, S.C. Spinach leaf 6-phosphofructo-2-kinase, isolation of a new enzyme form that undergoes ATP-dependent modification (1987), FEBS Lett., 213, 375-380.
[Rider 1987b] Rider, M.H.; Hue, L. Bifunctionality of muscle and heart 6-phosphofructo-2-kinase: skeletal muscle 6-phosphofructo-2-kinase catalyses fructose 2,6-bisphosphate hydrolysis whereas heart 6-phophofructo-2-kinase contains little fructose-2,6-bisphphophatase (1987), Biochem. Soc. Trans., 15, 379-380.
[Kurland 2000] Kurland, I.J.; Chapman, B.; El-Maghrabi, M.R. N- and C-termini modulate the effects of pH and phosphorylation on hepatic 6-phosphofructo-2-kinase/fructose-2,6-bisphosphatase (2000), Biochem. J., 347, 459-467.
[Tominaga 1997] Tominaga, N.; Tsujikawa, T.; Minami, Y.; Wu, R.F.; Watanabe, F.; Sakakibara, R.; Uyeda, K. Effect of replacement of the amino and the carboxyl termini of rat testis fructose 6-phosphate, 2-kinase:fructose 2,6-bisphosphatase with those of the liver and heart isozymes (1997), Arch. Biochem. Biophys., 347, 275-281.
[Lee 2003] Lee, Y.H.; Li, Y.; Uyeda, K.; Hasemann, C.A. Tissue-specific structure/function differentiation of the liver isoform of 6-phosphofructo-2-kinase/fructose-2,6-bisphosphatase (2003), J. Biol. Chem., 278, 523-530.
[Sakakibara 1999] Sakakibara, R.; Okudaira, T.; Fujiwara, K.; Kato, M.; Hirata, T.; Yamanaka, S.; Naito, M.; Fukasawa, M. Tissue distribution of placenta-type 6-phosphofructo-2-kinase/fructose-2,6-bisphosphatase (1999), Biochem. Biophys. Res. Commun., 257, 177-181.
[Harada 1997] Harada, Y.; Tominaga, N.; Watanabe, M.; Shimokawa, R.; Ishiguro, M.; Sakakibara, R. Inhibition of fructose-6-phosphate,2-kinase by N-bromoacetylethanolamine phosphate in vitro and in vivo (1997), J. Biochem., 121, 724-730.
[Zhu 2001] Zhu, Z.; Ling, S.; Yang, Q.H.; Li, L. Involvement of the chicken liver 6-phosphofructo-2-kinase/fructose-2,6-bisphosphatase sequence His444-Arg-Glu-Arg in modulation of the bisphosphatase activity by its kinase domain (2001), Biochem. J., 357, 513-520.
[Bruni 1999] Bruni, P.; Vandoolaeghe, P.; Rousseau, G.G.; Hue, L.; Rider, M.H. Expression and regulation of 6-phosphofructo-2-kinase/fructose-2,6-bisphosphatase isozymes in white adipose tissue (1999), Eur. J. Biochem., 259, 756-761.
[Bertrand 1999] Bertrand, L.; Alessi, D.R.; Deprez, J.; Deak, M.; Viaene, E.; Rider, M.H.; Hue, L. Heart 6-phosphofructo-2-kinase activation by insulin results from Ser-466 and Ser-483 phosphorylation and requires 3-phosphoinositide-dependent kinase-1, but not protein kinase B (1999), J. Biol. Chem., 274, 30927-30933.
[Markham 2002] Markham, J.E.; Kruger, N.J. Kinetic properties of bifunctional 6-phosphofructo-2-kinase/fructose-2,6-bisphosphatase from spinach leaves (2002), Eur. J. Biochem., 269, 1267-1277.
[Manes 2005] Manes, N.P.; El-Maghrabi, M.R. The kinase activity of human brain 6-phosphofructo-2-kinase/fructose-2,6-bisphosphatase is regulated via inhibition by phosphoenolpyruvate (2005), Arch. Biochem. Biophys., 438, 125-136.
[Payne 2005] Payne, V.A.; Arden, C.; Wu, C.; Lange, A.J.; Agius, L. Dual role of phosphofructokinase-2/fructose bisphosphatase-2 in regulating the compartmentation and expression of glucokinase in hepatocytes (2005), Diabetes, 54, 1949-1957.
[Chevalier 2005] Chevalier, N.; Bertrand, L.; Rider, M.H.; Opperdoes, F.R.; Rigden, D.J.; Michels, P.A. 6-Phosphofructo-2-kinase and fructose-2,6-bisphosphatase in Trypanosomatidae. Molecular characterization, database searches, modelling studies and evolutionary analysis (2005), FEBS J., 272, 3542-3560.
[Payne 2007] Payne, V.A.; Arden, C.; Lange, A.J.; Agius, L. Contributions of glucokinase and phosphofructokinase-2/fructose bisphosphatase-2 to the elevated glycolysis in hepatocytes from Zucker fa/fa rats (2007), Am. J. Physiol. Regul. Integr. Comp. Physiol., 293, R618-R625.
[Mouton 2007] Mouton, V.; Vertommen, D.; Bertrand, L.; Hue, L.; Rider, M.H. Evaluation of the role of protein kinase Czeta in insulin-induced heat 6-phosphofructo-2-kinase activation (2007), Cell. Signal., 19, 52-61.
[Chesney 2006] Chesney, J. 6-Phosphofructo-2-kinase/fructose-2,6-bisphosphatase and tumor cell glycolysis (2006), Curr. Opin. Clin. Nutr. Metab. Care, 9, 535-539.
[Meton 2006] Meton, I.; Egea, M.; Anemaet, I.G.; Fernandez, F.; Baanante, I.V. : Sterol regulatory element binding protein-1a transactivates 6-phosphofructo-2-kinase/fructose-2,6-bisphosphatase gene promoter (2006), Endocrinology, 147, 3446-3456.
[Smith 2007] Smith, W.E.; Langer, S.; Wu, C.; Baltrusch, S.; Okar, D.A. Molecular coordination of hepatic glucose metabolism by the 6-phosphofructo-2-kinase/fructose-2,6-bisphosphatase:glucokinase complex (2007), Mol. Endocrinol., 21, 1478-1487.
[Telang 2006] Telang, S.; Yalcin, A.; Clem, A.L.; Bucala, R.; Lane, A.N.; Eaton, J.W.; Chesney, J. Ras transformation requires metabolic control by 6-phosphofructo-2-kinase (2006), Oncogene, 25, 7225-7234.
[Kessler 2008] Kessler, R.; Bleichert, F.; Warnke, J.P.; Eschrich, K. 6-Phosphofructo-2-kinase/fructose-2,6-bisphosphatase (PFKFB3) is up-regulated in high-grade astrocytomas (2008), J. Neurooncol., 86, 257-264.
[Park 2007] Park, S.; Cho, M.; Bhoo, S.H.; Jeon, J.; Kwon, Y.; Hahn, T. Altered sucrose synthesis in rice plants with reduced activity of fructose-6-phosphate 2-kinase/fructose-2,6-bisphosphatase (2007), J. Plant Biol., 50, 38-43.
[Mukhtar 2008] Mukhtar, M.H.; Payne, V.A.; Arden, C.; Harbottle, A.; Khan, S.; Lange, A.J.; Agius, L. Inhibition of glucokinase translocation by AMP-activated protein kinase is associated with phosphorylation of both GKRP and 6-phosphofructo-2-kinase/fructose-2,6-bisphosphatase (2008), Am. J. Physiol. Regul. Integr. Comp. Physiol., 294, R766-R774.
[Wang 2008] Wang, Q.; Donthi, R.V.; Wang, J.; Lange, A.J.; Watson, L.J.; Jones, S.P.; Epstein, P.N. Cardiac phosphatase-deficient 6-phosphofructo-2-kinase/fructose-2,6-bisphosphatase increases glycolysis, hypertrophy, and myocyte resistance to hypoxia (2008), Am. J. Physiol. Heart Circ. Physiol., 294, H2889-H2897.
[Duran 2008] Duran, J.; Navarro-Sabate, A.; Pujol, A.; Perales, J.C.; Manzano, A.; Obach, M.; Gomez, M.; Bartrons, R. Overexpression of ubiquitous 6-phosphofructo-2-kinase in the liver of transgenic mice results in weight gain (2008), Biochem. Biophys. Res. Commun., 365, 291-297.
[Clem 2008] Clem, B.; Telang, S.; Clem, A.; Yalcin, A.; Meier, J.; Simmons, A.; Rasku, M.A.; Arumugam, S.; Dean, W.L.; Eaton, J.; Lane, A.; Trent, J.O.; Chesney, J. Small-molecule inhibition of 6-phosphofructo-2-kinase activity suppresses glycolytic flux and tumor growth (2008), Mol. Cancer Ther., 7, 110-120.
[Mykhalchenko 2008] Mykhalchenko, V.G.; Minchenko, D.O.; Tsuchihara, K.; Moenner, M.; Komisarenko, S.V.; Bikfalvi, A.; Esumi, H.; Minchenko, O.H. Expression of mouse 6-phosphofructo-2-kinase/fructose-2,6-bisphosphatase-3 mRNA alternative splice variants in hypoxia (2008), Ukr. Biokhim. Zh., 80, 19-25.
[Gomez 2009] Gomez, M.; Navarro-Sabate, A.; Manzano, A.; Duran, J.; Obach, M.; Bartrons, R. Switches in 6-phosphofructo-2-kinase isoenzyme expression during rat sperm maturation (2009), Biochem. Biophys. Res. Commun., 387, 330-335.
[Yalcin 2009] Yalcin, A.; Clem, B.F.; Simmons, A.; Lane, A.; Nelson, K.; Clem, A.L.; Brock, E.; Siow, D.; Wattenberg, B.; Telang, S.; Chesney, J. Nuclear targeting of 6-phosphofructo-2-kinase (PFKFB3) increases proliferation via cyclin-dependent kinases (2009), J. Biol. Chem., 284, 24223-24232.
[Ros 2012] Ros, S.; Santos, C.R.; Moco, S.; Baenke, F.; Kelly, G.; Howell, M.; Zamboni, N.; Schulze, A. Functional metabolic screen identifies 6-phosphofructo-2-kinase/fructose-2,6-biphosphatase 4 as an important regulator of prostate cancer cell survival (2012), Cancer Discov., 2, 328-343.
[Langer 2012] Langer, S.; Okar, D.A.; Schultz, J.; Lenzen, S.; Baltrusch, S. Dimer interface rearrangement of the 6-phosphofructo-2-kinase/fructose 2,6-bisphosphatase rat liver isoenzyme by cAMP-dependent Ser-32 phosphorylation (2012), FEBS Lett., 586, 1419-1425.
[Li 2012] Li, H.; Guo, X.; Xu, H.; Woo, S.; Halim, V.; Morgan, C.; Wu, C. A role for inducible 6-phosphofructo-2-kinase in the control of neuronal glycolysis (2012), J. Nutr. Biochem., 24, :1153-1158.
[Pegoraro 2013] Pegoraro, C.; Maczkowiak, F.; Monsoro-Burq, A.H. Pfkfb (6-phosphofructo-2-kinase/fructose-2,6-bisphosphatase) isoforms display a tissue-specific and dynamic expression during Xenopus laevis development (2013), Gene Expr. Patterns, 13, 203-211.
[Novellasdemunt 2013] Novellasdemunt, L.; Tato, I.; Navarro-Sabate, A.; Ruiz-Meana, M.; Mendez-Lucas, A.; Perales, J.C.; Garcia-Dorado, D.; Ventura, F.; Bartrons, R.; Rosa, J.L. Akt-dependent activation of the heart 6-phosphofructo-2-kinase/fructose-2,6-bisphosphatase (PFKFB2) isoenzyme by amino acids (2013), J. Biol. Chem., 288, 10640-10651.
[Chesney 2014] Chesney, J.; Clark, J.; Klarer, A.C.; Imbert-Fernandez, Y.; Lane, A.N.; Telang, S. Fructose-2,6-bisphosphate synthesis by 6-phosphofructo-2-kinase/fructose-2,6-bisphosphatase 4 (PFKFB4) is required for the glycolytic response to hypoxia and tumor growth (2014), Oncotarget, 5, 6670-6686.
[Cullen 2014] Cullen, K.S.; Al-Oanzi, Z.H.; OHarte, F.P.; Agius, L.; Arden, C. Glucagon induces translocation of glucokinase from the cytoplasm to the nucleus of hepatocytes by transfer between 6-phosphofructo 2-kinase/fructose 2,6-bisphosphatase-2 and the glucokinase regulatory protein (2014), Biochim. Biophys. Acta, 1843, 1123-1134.
[Ros 2013] Ros, S.; Schulze, A. Balancing glycolytic flux: the role of 6-phosphofructo-2-kinase/fructose 2,6-bisphosphatases in cancer metabolism (2013), Cancer Metab., 1, 8.
[Klarer 2014] Klarer, A.C.; ONeal, J.; Imbert-Fernandez, Y.; Clem, A.; Ellis, S.R.; Clark, J.; Clem, B.; Chesney, J.; Telang, S. Inhibition of 6-phosphofructo-2-kinase (PFKFB3) induces autophagy as a survival mechanism (2014), Cancer Metab., 2, 2.
[Yalcin 2014] Yalcin, A.; Clem, B.F.; Imbert-Fernandez, Y.; Ozcan, S.C.; Peker, S.; ONeal, J.; Klarer, A.C.; Clem, A.L.; Telang, S.; Chesney, J. 6-Phosphofructo-2-kinase (PFKFB3) promotes cell cycle progression and suppresses apoptosis via Cdk1-mediated phosphorylation of p27 (2014), Cell Death Dis., 5, e1337.
[Li 2013] Li, H.; Guo, X.; Xu, H.; Woo, S.; Halim, V.; Morgan, C.; Wu, C. A role for inducible 6-phosphofructo-2-kinase in the control of neuronal glycolysis (2013), J. Nutr. Biochem., 24, 1153-1158.
[Clem 2013] Clem, B.F.; ONeal, J.; Tapolsky, G.; Clem, A.L.; Imbert-Fernandez, Y.; Kerr, D.A.; Klarer, A.C.; Redman, R.; Miller, D.M.; Trent, J.O.; Telang, S.; Chesney, J. Targeting 6-phosphofructo-2-kinase (PFKFB3) as a therapeutic strategy against cancer (2013), Mol. Cancer Ther., 12, 1461-1470.
[Mehrotra 2013] Mehrotra, A.; Trigun, S.K. Moderate grade hyperammonemia activates lactate dehydrogenase-4 and 6-phosphofructo-2-kinase to support increased lactate turnover in the brain slices (2013), Mol. Cell. Biochem., 381, 157-161.
[Wang 2013] Wang, J.; Xu, J.; Wang, Q.; Brainard, R.E.; Watson, L.J.; Jones, S.P.; Epstein, P.N. Reduced cardiac fructose 2,6 bisphosphate increases hypertrophy and decreases glycolysis following aortic constriction (2013), PLoS ONE, 8, e53951.
[Minchenko 2013] Minchenko, D.; Lypova, N.; Harmash, Y.; Kulinich, A.; Marunych, R.; Karbovskyi, L.; Minchenko, O. Expression of genes encoded 6-phosphofructo-2-kinase/fructose-2,6-bisphosphatase and 6-phosphofructo-1-kinase in U87 glioma cells with ERN1 loss of function: hypoxic regulation (2013), Res. J. Pharm. Biol. Chem. Sci., 4, 28-42.
[Lea 2016] Lea, M.A.; Guzman, Y.; Desbordes, C. Inhibition of growth by combined treatment with inhibitors of lactate dehydrogenase and either phenformin or inhibitors of 6-phosphofructo-2-kinase/fructose-2,6-bisphosphatase 3 (2016), Anticancer Res., 36, 1479-1488 .
[Ros 2017] Ros, S.; Floeter, J.; Kaymak, I.; Da Costa, C.; Houddane, A.; Dubuis, S.; Griffiths, B.; Mitter, R.; Walz, S.; Blake, S.; Behrens, A.; Brindle, K.M.; Zamboni, N.; Rider, M.H.; Schulze, A. 6-Phosphofructo-2-kinase/fructose-2,6-biphosphatase 4 is essential for p53-null cancer cells (2017), Oncogene, 36, 3287-3299 .
[Yan 2017] Yan, S.; Wei, X.; Xu, S.; Sun, H.; Wang, W.; Liu, L.; Jiang, X.; Zhang, Y.; Che, Y. 6-Phosphofructo-2-kinase/fructose-2,6-bisphosphatase isoform 3 spatially mediates autophagy through the AMPK signaling pathway (2017), Oncotarget, 8, 80909-80922 .
[Langer 2019] Langer, S.; Hofmeister-Brix, A.; Waterstradt, R.; Baltrusch, S. 6-Phosphofructo-2-kinase/fructose-2,6-bisphosphatase and small chemical activators affect enzyme activity of activating glucokinase mutants by distinct mechanisms (2019), Biochem. Pharmacol., 168, 149-161 .
[Yang 2019] Yang, H.; Shu, Z.; Jiang, Y.; Mao, W.; Pang, L.; Redwood, A.; Jeter-Jones, S.L.; Jennings, N.B.; Ornelas, A.; Zhou, J.; Rodriguez-Aguayo, C.; Bartholomeusz, G.; Iles, L.R.; Zacharias, N.M.; Millward, S.W.; Lopez-Berestein, G.; Le, X.F.; Ahmed, A.A.; Piwnica-Worms, H.; Sood, A.K.; Bast, R.C.; Lu, Z. 6-Phosphofructo-2-kinase/fructose-2,6-biphosphatase-2 regulates TP53-dependent paclitaxel sensitivity in ovarian and breast cancers (2019), Clin. Cancer Res., 25, 5702-5716 .
[Emini Veseli 2020] Emini Veseli, B.; Perrotta, P.; Van Wielendaele, P.; Lambeir, A.M.; Abdali, A.; Bellosta, S.; Monaco, G.; Bultynck, G.; Martinet, W.; De Meyer, G.R.Y. Small molecule 3PO inhibits glycolysis but does not bind to 6-phosphofructo-2-kinase/fructose-2,6-bisphosphatase-3 (PFKFB3) (2020), FEBS Lett., 594, 3067-3075 .
[Lypova 2019] Lypova, N.; Telang, S.; Chesney, J.; Imbert-Fernandez, Y. Increased 6-phosphofructo-2-kinase/fructose-2,6-bisphosphatase-3 activity in response to EGFR signaling contributes to non-small cell lung cancer cell survival (2019), J. Biol. Chem., 294, 10530-10543 .
[Bao 2020] Bao, J.; Wu, Y.; Wang, L.; Zhu, Y. The role of 6-phosphofructo-2-kinase/fructose-2,6-bisphosphatase-3 in esophageal squamous cell carcinoma (2020), Medicine (Baltimore), 99, e19626 .
[Yi 2019] Yi, M.; Ban, Y.; Tan, Y.; Xiong, W.; Li, G.; Xiang, B. 6-Phosphofructo-2-kinase/fructose-2,6-biphosphatase 3 and 4 A pair of valves for fine-tuning of glucose metabolism in human cancer (2019), Mol. Metab., 20, 1-13 .